Suggested pathway
RAGE-Dependent Activation of the Oncoprotein Pim1 Plays a Critical Role in Systemic Vascular Remodeling Processes. Jolyane Meloche, et al. Arterioscler Thromb Vasc Biol. ;31(9):2114-2124. PMC3545710, F5

Suggested pathway. Advanced glycation end product (AGE) molecules such as Nε-(carboxymethyl)lysine-bovine serum albumin (CML-BSA) activate STAT3 through their receptor advanced glycation endproducts receptor (RAGE). STAT3 is responsible for enhancing Survivin, Pim1, and nuclear factor of activated T-cells (NFAT) expressions. Pim1 is responsible of NFAT activation and NFAT stimulates proliferation through a decrease in Kv channel, which causes cell membrane (Em) depolarization. This depolarization causes a calcium intake through opening voltage-gated calcium channel known as long-lasting voltage-gated Ca channel ICaL which stimulates proliferation. On the other end, NFAT inhibits apoptosis by mitochondria membrane hyperpolarization. Survivin helps maintain resistance to apoptosis. Enhanced proliferation and resistance to apoptosis are responsible of vascular remodeling disease phenotype.

Possible Homo sapiens genes, matched automatically to the figure's text: STAT3, PIM1, NFATC1
